Ribosomal RNA small subunit methyltransferase A (rsmA, b0051, UniProt P06992); also called 16S rRNA dimethyladenosine transferase, 16S rRNA dimethylase, High level kasugamycin resistance protein ksgA, Kasugamycin dimethyltransferase, S-adenosylmethionine-6-N', N'-adenosyl(rRNA) dimethyltransferase

Organism: Escherichia coli K-12 MG1655
EC: 2.1.1.182
Location: Cytoplasm (Potential)
General function: Translation, ribosomal structure and biogenesis
Specific function: Specifically dimethylates two adjacent adenosines (A1518 and A1519) in the loop of a conserved hairpin near the 3'-end of 16S rRNA in the 30S particle. May play a critical role in biogenesis of 30S subunits. Has also a DNA glycosylase/AP lyase activity that removes C mispaired with oxidized T from DNA, and may play a role in protection of DNA against oxidative stress

Metabolites:
S-Adenosylhomocysteine; S-Adenosylmethionine

Gene Ontology:
Function: catalytic activity; methyltransferase activity; N-methyltransferase activity; RNA methyltransferase activity; rRNA (adenine) methyltransferase activity; rRNA (adenine-N6,N6-)-dimethyltransferase activity; rRNA methyltransferase activity; transferase activity; transferase activity, transferring one-carbon groups
Process: cellular macromolecule metabolic process; macromolecule metabolic process; metabolic process; ncRNA metabolic process; RNA metabolic process; rRNA metabolic process; rRNA modification; rRNA processing

References:
PMID 3031429, PMID 9278503, PMID 18223068, PMID 18990185, PMID 16738553, PMID 15136037, PMID 2670894, PMID 3905517, PMID 3122846, PMID 1630901, PMID 19223326